ATP-dependent 6-phosphofructokinase (gene PFKA, UniProt Q180P4, HMDBP13044); also called ATP-PFK, Phosphofructokinase, Phosphohexokinase

Organism: Clostridioides difficile 630
EC: 2.7.1.11
Specific function: Catalyzes the phosphorylation of D-fructose 6-phosphate to fructose 1,6-bisphosphate by ATP, the first committing step of glycolysis.
Domains: PFK (PF00365)

Pathways:
Biosynthesis of amino acids (map01230); Biosynthesis of secondary metabolites (map01110); Carbon metabolism (map01200); Fructose and mannose metabolism (map00051); Galactose metabolism (map00052); glycolysis; Glycolysis / Gluconeogenesis (map00010); Methane metabolism (map00680); Microbial metabolism in diverse environments (map01120); Pentose phosphate pathway (map00030); RNA degradation (map03018)

Gene Ontology:
Biological process: fructose 6-phosphate metabolic process
Cellular component: cytoplasm
Molecular function: metal ion binding; ATP binding; 6-phosphofructokinase activity

References:
PMID 16804543